fensulfothion
Homo sapiens, Comparative Toxicogenomics Database, MeSH C073264

Fensulfothion metabolite affects the activity of protein:
- TP53 (PMID 35435491)
